Regulon: HutC regulon
Species: Shewanella sp ANA-3
Database: RegPrecise 3
Biological process: Histidine utilization
Effector: cis-Urocanic acid
Regulator family: GntR/Others
Regulator locus tag: Shewana3_0099
Regulog: HutC - Shewanellaceae
Regulator type: Transcription factor
Regulation mode: repressor
Size: 4 genes in 2 operons
Method: comparative genomics reconstruction; positions are relative to the first gene's start codon

Regulated operons:
- hutC-hutU-hutH. Sites: TAGCTTGTATTTACTTGTAT at -132 (score 5.6); TTACTTGTATATACAAGCTA at -122 (score 6.1). Genes: hutC (Shewana3_0099): Histidine utilization repressor, GntR family; hutU (Shewana3_0100): Urocanate hydratase (EC 4.2.1.49); hutH (Shewana3_0101): Histidine ammonia-lyase (EC 4.3.1.3).
- hutI. Sites: TAGCTTGTATATACAAGTAA at -95 (score 6.5); ATACAAGTAAATACAAGCTA at -85 (score 4.5). Genes: hutI (Shewana3_0098): Imidazolonepropionase (EC 3.5.2.7).
